Left side:
- (2R,3R)-tartrate [L-tartrate(2−)] (outside): CHEBI:30924; formula C4H4O6, charge -2; SMILES O=C([O-])[C@H](O)[C@@H](O)C(=O)[O-]
- succinate [succinate(2−)] (inside): CHEBI:30031; formula C4H4O4, charge -2; SMILES O=C([O-])CCC(=O)[O-]
Right side:
- (2R,3R)-tartrate [L-tartrate(2−)] (inside): CHEBI:30924; formula C4H4O6, charge -2; SMILES O=C([O-])[C@H](O)[C@@H](O)C(=O)[O-]
- succinate [succinate(2−)] (outside): CHEBI:30031; formula C4H4O4, charge -2; SMILES O=C([O-])CCC(=O)[O-]
Reaction SMILES (left to right): O=C([O-])[C@H](O)[C@@H](O)C(=O)[O-].O=C([O-])CCC(=O)[O-]>>O=C([O-])[C@H](O)[C@@H](O)C(=O)[O-].O=C([O-])CCC(=O)[O-]
Status: approved, transport across a membrane, chemically balanced.

Enzymes curated in Swiss-Prot (9 proteins, 9 organisms):
- Escherichia coli (strain K12): ttdT, L-tartrate/succinate antiporter (P39414; physiological direction left-to-right; experimental; PMID:17172328)
- Escherichia coli (strain UTI89 / UPEC): ttdT, L-tartrate/succinate antiporter (Q1R6R8; physiological direction left-to-right; by similarity)
- Escherichia coli O157:H7: ttdT, L-tartrate/succinate antiporter (Q8XBK4; physiological direction left-to-right; by similarity)
- Escherichia coli O6:H1 (strain CFT073 / ATCC 700928 / UPEC): ttdT, L-tartrate/succinate antiporter (Q8FDG7; physiological direction left-to-right; by similarity)
- Escherichia coli O6:K15:H31 (strain 536 / UPEC): ttdT, L-tartrate/succinate antiporter (Q0TD43; physiological direction left-to-right; by similarity)
- Shigella boydii serotype 4 (strain Sb227): ttdT, L-tartrate/succinate antiporter (Q31WX1; physiological direction left-to-right; by similarity)
- Shigella dysenteriae serotype 1 (strain Sd197): ttdT, L-tartrate/succinate antiporter (Q32BQ4; physiological direction left-to-right; by similarity)
- Shigella flexneri: ttdT, L-tartrate/succinate antiporter (Q83JJ9; physiological direction left-to-right; by similarity)
- Shigella sonnei (strain Ss046): ttdT, L-tartrate/succinate antiporter (Q3YXI0; physiological direction left-to-right; by similarity)

Literature: PMID:17172328

These participants make up RHEA:29259: (2R,3R)-tartrate(out) + succinate(in) = (2R,3R)-tartrate(in) + succinate(out)
Cross-references: EcoCyc TRANS-RXN-127; MetaCyc TRANS-RXN-127
